Text mining of the figure suggests these Homo sapiens genes: FOXO3, ADAM10, RARB, SIRT1

Caption: Sirt1 activity as it relates to AD etiology. Activation of Sirt1 enables the deacetylation of a variety of proteins, resulting in a robust, protective cellular response. Of particular note is the activation of RARβ by Sirt1 that confers the non-amyloidogenic processing of AβPP as well as the instigation of notch signaling (both through ADAM10 promotion). Sirt1 is also a regulator of proteins and genes involved in antioxidant response (FOXO3),, anti-inflammatory response (NFκB), anti-apoptotic response (p53), and mitochondrial biogenesis/ROS sequestration (PGC1-α). As noted in the figure, Sirt1 inhibits p53 and NFκB, and activates FOXO3, RARβ, and PGC1- α. The net phenotype of a Sirt1-activated cell displays reduced amyloid oligomerization, reduced oxidative stress, and increased resistance to apoptosis/inflammation-induced toxicity.
Paper: The Critical Role of the Sirtuin Pathway in Aging and Alzheimer Disease: Mechanistic and Therapeutic Considerations. David J. Bonda, et al. Lancet Neurol. ;10(3):275-279. PMC3163839, F2
Pathway figure: Sirt1 activity as it relates to AD etiology
